Target: RAB36
Organism: Homo sapiens
Identifier: O95755
Protein name: Ras-related protein Rab-36

Regulation collected from pathway and interaction resources:
1. CUX1 (Homeobox protein cut-like 1) induces transcription of RAB36 [Pavlidis2021; PMID 19635798]
2. CUX1 (Protein CASP) induces transcription of RAB36 [Pavlidis2021; PMID 19635798]

Intercellular roles and location: intracellular